MNXR107716: N-acyl-D-glucosamine 6-phosphate 2-epimerase

Reaction: N-acyl-D-mannosamine 6-phosphate (MNXM733791) = N-Acyl-D-glucosamine 6-phosphate (MNXM737375)
Not balanced or not checked.
EC numbers: 5.1.3.9 (N-acylglucosamine-6-phosphate 2-epimerase)

The same reaction in each source database:
- KEGG R02770 (N-acyl-D-glucosamine 6-phosphate 2-epimerase): N-Acyl-D-mannosamine 6-phosphate <=> N-Acyl-D-glucosamine 6-phosphate
- ModelSEED rxn06240 (N-Acyl-D-glucosamine 6-phosphate 2-epimerase; R02770): N-Acyl-D-mannosamine 6-phosphate = N-Acyl-D-glucosamine 6-phosphate
